MNXR107147: riboflavin hydrolase

Reaction: ribitol + lumichrome = H(+) + riboflavin + H2O
Mass and charge balanced.
Compounds:
- ribitol (MNXM1820; chebi:15963), C5H12O5, charge 0, SMILES OC[C@@H](O)[C@@H](O)[C@@H](O)CO
- lumichrome (MNXM4659; chebi:17781), C12H10N4O2, charge 0, SMILES CC1=C(C)C=C2N=C3C(=O)NC(=O)NC3=NC2=C1
- H(+) (MNXM1; mnx:PROTON), H, charge 1, SMILES [H+]
- riboflavin (MNXM270; chebi:57986), C17H19N4O6, charge -1, SMILES CC1=C(C)C=C2C(=C1)N=C1C(=O)[N-]C(=O)N=C1N2C[C@H](O)[C@H](O)[C@H](O)CO
- H2O (WATER; mnx:WATER), H2O, charge 0, SMILES [H]O[H]
EC numbers: 3.5.99.1 (riboflavinase)

The same reaction in each source database:
- KEGG R01732 (riboflavin hydrolase): Riboflavin + H2O <=> Ribitol + Lumichrome
- MetaCyc RIBOFLAVINASE-RXN: H+ + H2O + riboflavin = lumichrome + ribitol
- Rhea 11408: riboflavin + H2O + H(+) = lumichrome + ribitol
- ModelSEED rxn01271 (Riboflavin hydrolase; R01732; riboflavin hydrolase; riboflavinase): H2O + H+ + Riboflavin = Ribitol + Lumichrome
